Compound: 4-Dehydro-beta-D-glucosyl-[(1->4)-beta-D-glucosyl]n-1
KEGG compound C21628

Reactions
- Cellulose(n+m) + Reduced acceptor + Oxygen <=> 4-Dehydro-beta-D-glucosyl-[(1->4)-beta-D-glucosyl]n-1 + Cellulose(m) + Acceptor + H2O (R11747, EC 1.14.99.56)
